Cdk1: innate immunity interactions
Curated in InnateDB. Organism: Mus musculus.

Complex of 3 interactors (physical association). affinity chromatography technology, PMID 17283331